ME3: innate immunity interactions
Curated in InnateDB. Organism: Homo sapiens.

LYL1 interacts with ME3 (physical association; ME3 dna). chromatin immunoprecipitation array, lymphocyte, chronic myeloid leukemia cell line, PMID 18160048
ME3 interacts with CREB1 (physical association; ME3 dna). chromatin immunoprecipitation array, lymphocyte, chronic myeloid leukemia cell line, PMID 18160048